YeiH

Functional roles, each with the reactions it catalyses.

Lysine-specific permease
  L-Lysine [outside] + H+ [outside] <=> L-Lysine [inside] + H+ [inside] (rxn09674)

Class: Clustering-based subsystems > Lysine, threonine, methionine, and cysteine